# BLOC-1 related complex subunit 8
KEGG ortholog K20822
Symbol: MEF2BNB, BORCS8

Pathways:
* Lysosome (map04142)

Diseases:
* Infantile-onset neurodegeneration with optic atrophy and brain abnormalities (H02839)

Functional classification:
* KEGG Orthology (KO) > Brite Hierarchies > Protein families: genetic information processing > Membrane trafficking
* Membrane trafficking > Endosome - Lysosome transport > Arf GTPases and associated proteins > BLOC-one-related complex (BORC)

Genes in model organisms:
* Homo sapiens (human): BORCS8
* Mus musculus (house mouse): Borcs8
* Drosophila melanogaster (fruit fly): CG32590
* Caenorhabditis elegans (nematode): blos-9
* Rattus norvegicus (rat): Borcs8
* Danio rerio (zebrafish): borcs8

References:
* Pu J et al. BORC, a multisubunit complex that regulates lysosome positioning. Dev Cell 33:176-88 (2015) PMID:25898167
